Transport Outer Membrane Porin in Salmonella enterica subsp. enterica serovar Typhimurium str. LT2 (part 1 of 2)
Subsystem of STM_v1_0, a genome-scale metabolic model of Salmonella enterica subsp. enterica serovar Typhimurium str. LT2. It holds 267 reactions and 4 genes.

1. 23cAMP transport via diffusion (extracellular to periplasm)
   2',3'-Cyclic AMP [extracellular space] <-> 2',3'-Cyclic AMP [periplasm]
   Genes: phoE or ompF or ompN or ompC

2. 23cCMP transport via diffusion (extracellular to periplasm)
   2',3'-Cyclic CMP [extracellular space] <-> 2',3'-Cyclic CMP [periplasm]
   Genes: phoE or ompF or ompN or ompC

3. 23cGMP transport via diffusion (extracellular to periplasm)
   2',3'-Cyclic GMP [extracellular space] <-> 2',3'-Cyclic GMP [periplasm]
   Genes: phoE or ompF or ompN or ompC

4. 23cUMP transport via diffusion (extracellular to periplasm)
   2',3'-Cyclic UMP [extracellular space] <-> 2',3'-Cyclic UMP [periplasm]
   Genes: phoE or ompF or ompN or ompC

5. 2,3-diaminopropionate transport via diffusion
   2,3-diaminopropionate [extracellular space] <-> 2,3-diaminopropionate [periplasm]
   Genes: phoE or ompF or ompN or ompC

6. (R)-Propane-1,2-diol transport via diffusion (extracellular to periplasm)
   (R)-Propane-1,2-diol [extracellular space] <-> (R)-Propane-1,2-diol [periplasm]
   Genes: phoE or ompF or ompN or ompC

7. (S)-Propane-1,2-diol transport via diffusion (extracellular to periplasm)
   (S)-Propane-1,2-diol [extracellular space] <-> (S)-Propane-1,2-diol [periplasm]
   Genes: phoE or ompF or ompN or ompC

8. Meso-2,6-Diaminoheptanedioate transport via diffusion (extracellular to periplasm)
   Meso-2,6-Diaminoheptanedioate [extracellular space] <-> Meso-2,6-Diaminoheptanedioate [periplasm]
   Genes: phoE or ompF or ompN or ompC

9. 4-aminobutyrate transport via diffusion (extracellular to periplasm)
   4-Aminobutanoate [extracellular space] <-> 4-Aminobutanoate [periplasm]
   Genes: phoE or ompF or ompN or ompC

10. Acetoacetate transport via diffusion (extracellular to periplasm)
   Acetoacetate [extracellular space] <-> Acetoacetate [periplasm]
   Genes: phoE or ompF or ompN or ompC

11. Acetaldehyde transport via diffusion (extracellular to periplasm)
   Acetaldehyde [extracellular space] <-> Acetaldehyde [periplasm]
   Genes: phoE or ompF or ompN or ompC

12. N-acetyl-D-galactosamine 1-phosphate transport via diffusion (extracellular to periplasm)
   N-Acetyl-D-galactosamine 1-phosphate [extracellular space] <-> N-Acetyl-D-galactosamine 1-phosphate [periplasm]
   Genes: phoE or ompF or ompN or ompC

13. N-acetyl-D-galactosamine transport via diffusion (extracellular to periplasm)
   N-Acetyl-D-galactosamine [extracellular space] <-> N-Acetyl-D-galactosamine [periplasm]
   Genes: phoE or ompF or ompN or ompC

14. N-acetyl-D-glucosamine 1-phosphate transport via diffusion (extracellular to periplasm)
   N-Acetyl-D-glucosamine 1-phosphate [extracellular space] <-> N-Acetyl-D-glucosamine 1-phosphate [periplasm]
   Genes: phoE or ompF or ompN or ompC

15. N-Acetyl-D-glucosamine transport via diffusion (extracellular to periplasm)
   N-Acetyl-D-glucosamine [extracellular space] <-> N-Acetyl-D-glucosamine [periplasm]
   Genes: phoE or ompF or ompN or ompC

16. N-acetyl-D-mannosamine transport via diffusion (extracellular to periplasm)
   N-Acetyl-D-mannosamine [extracellular space] <-> N-Acetyl-D-mannosamine [periplasm]
   Genes: ompC or phoE or ompF or ompN

17. N-acetylmuramate transport via diffusion (extracellular to periplasm)
   N-Acetylmuramate [extracellular space] -> N-Acetylmuramate [periplasm]
   Genes: phoE or ompF or ompN or ompC

18. Dihydroxyphenylacetaldehyde transport via diffusion (extracellular to periplasm)
   3,4-Dihydroxyphenylacetaldehyde [extracellular space] <-> 3,4-Dihydroxyphenylacetaldehyde [periplasm]
   Genes: phoE or ompF or ompN or ompC

19. 3AMP transport via diffusion (extracellular to periplasm)
   3 AMP [extracellular space] <-> 3 AMP [periplasm]
   Genes: phoE or ompF or ompN or ompC

20. 3CMP transport via diffusion (extracellular to periplasm)
   3 CMP [extracellular space] <-> 3 CMP [periplasm]
   Genes: phoE or ompF or ompN or ompC

21. 3GMP transport via diffusion (extracellular to periplasm)
   Guanosine 3 phosphate [extracellular space] <-> Guanosine 3 phosphate [periplasm]
   Genes: phoE or ompN or ompC or ompF

22. LalaDgluMdap (tripeptide) transport via diffusion (extracellular to periplasm)
   L-alanine-D-glutamate-meso-2,6-diaminoheptanedioate [extracellular space] <-> L-alanine-D-glutamate-meso-2,6-diaminoheptanedioate [periplasm]
   Genes: phoE or ompF or ompN or ompC

23. O-Acetyl-L-serine transport via diffusion (extracellular to periplasm)
   O-Acetyl-L-serine [extracellular space] <-> O-Acetyl-L-serine [periplasm]
   Genes: phoE or ompF or ompN or ompC

24. 3UMP transport via diffusion (extracellular to periplasm)
   3 UMP [extracellular space] <-> 3 UMP [periplasm]
   Genes: phoE or ompF or ompN or ompC

25. 4-hydroxyphenylacetaldehyde transport via diffusion (extracellular to periplasm)
   4-Hydroxyphenylacetaldehyde [extracellular space] <-> 4-Hydroxyphenylacetaldehyde [periplasm]
   Genes: phoE or ompF or ompN or ompC

26. Acetate transport via diffusion (extracellular to periplasm)
   Acetate [extracellular space] <-> Acetate [periplasm]
   Genes: phoE or ompF or ompN or ompC

27. Adenine transport via diffusion (extracellular to periplasm)
   Adenine [extracellular space] <-> Adenine [periplasm]
   Genes: phoE or ompF or ompN or ompC

28. Allantoin transport via diffusion (extracellular to periplasm)
   Allantoin [extracellular space] <-> Allantoin [periplasm]
   Genes: phoE or ompF or ompN or ompC

29. Allose transport via diffusion (extracellular to periplasm)
   D-Allose [extracellular space] <-> D-Allose [periplasm]
   Genes: phoE or ompF or ompN or ompC

30. LalaDgluMdapDala (pentapeptide) transport via diffusion (extracellular to periplasm)
   L-alanine-D-glutamate-meso-2,6-diaminoheptanedioate-D-alanine [extracellular space] <-> L-alanine-D-glutamate-meso-2,6-diaminoheptanedioate-D-alanine [periplasm]
   Genes: phoE or ompF or ompN or ompC

31. Agmatine transport via diffusion (extracellular to periplasm)
   Agmatine [extracellular space] <-> Agmatine [periplasm]
   Genes: phoE or ompF or ompN or ompC

32. 5-Dehydro-D-gluconate transport via diffusion (extracellular to periplasm)
   5-Dehydro-D-gluconate [extracellular space] <-> 5-Dehydro-D-gluconate [periplasm]
   Genes: phoE or ompN or ompF or ompC

33. AMP transport via diffusion (extracellular to periplasm)
   AMP [extracellular space] <-> AMP [periplasm]
   Genes: ompF or ompN or ompC or phoE

34. GlcNAc-anhMurNAc transport via diffusion (extracellular to periplasm)
   N-Acetyl-D-glucosamine(anhydrous)N-Acetylmuramic acid [extracellular space] <-> N-Acetyl-D-glucosamine(anhydrous)N-Acetylmuramic acid [periplasm]
   Genes: phoE or ompF or ompN or ompC

35. Alpha-ketoglutarate transport via diffusion (extracellular to periplasm)
   2-Oxoglutarate [extracellular space] <-> 2-Oxoglutarate [periplasm]
   Genes: phoE or ompF or ompN or ompC

36. D-alanyl-D-alanine (DalaDala) transport via diffusion (extracellular to periplasm)
   D-Alanyl-D-alanine [extracellular space] <-> D-Alanyl-D-alanine [periplasm]
   Genes: phoE or ompF or ompN or ompC

37. L-arabinose transport via diffusion (extracellular to periplasm)
   L-Arabinose [extracellular space] <-> L-Arabinose [periplasm]
   Genes: phoE or ompF or ompN or ompC

38. L-alanine transport via diffusion (extracellular to periplasm)
   L-Alanine [extracellular space] <-> L-Alanine [periplasm]
   Genes: phoE or ompF or ompN or ompC

39. L-arginine transport via diffusion (extracellular to periplasm)
   L-Arginine [extracellular space] <-> L-Arginine [periplasm]
   Genes: phoE or ompF or ompN or ompC

40. L-ascorbate transport via diffusion (extracellular to periplasm)
   L-Ascorbate [extracellular space] <-> L-Ascorbate [periplasm]
   Genes: phoE or ompF or ompN or ompC

41. L-asparagine transport via diffusion (extracellular to periplasm)
   L-Asparagine [extracellular space] <-> L-Asparagine [periplasm]
   Genes: phoE or ompF or ompN or ompC

42. Arsenite transport via diffusion (extracellular to periplasm)
   Arsenite [extracellular space] <-> Arsenite [periplasm]
   Genes: phoE or ompF or ompN or ompC

43. L-Cysteinylglycine transport via diffusion (extracellular to periplasm)
   Cys Gly [extracellular space] <-> Cys Gly [periplasm]
   Genes: phoE or ompF or ompN or ompC

44. Choline transport via diffusion (extracellular to periplasm)
   Choline [extracellular space] <-> Choline [periplasm]
   Genes: phoE or ompF or ompN or ompC

45. L-aspartate transport via diffusion (extracellular to periplasm)
   L-Aspartate [extracellular space] <-> L-Aspartate [periplasm]
   Genes: phoE or ompF or ompN or ompC

46. Citrate transport via diffusion (extracellular to periplasm)
   Citrate [extracellular space] <-> Citrate [periplasm]
   Genes: phoE or ompF or ompN or ompC

47. Citrate transport via diffusion extracellular to periplasm
   Isocitrate [extracellular space] <-> Isocitrate [periplasm]
   Genes: phoE or ompF or ompN or ompC

48. Cisaconitat transport via diffusion extracellular to periplasm
   Cis-Aconitate [extracellular space] <-> Cis-Aconitate [periplasm]
   Genes: phoE or ompF or ompN or ompC

49. Beta-alanine transport via diffusion (extracellular to periplasm)
   Beta-Alanine [extracellular space] <-> Beta-Alanine [periplasm]
   Genes: phoE or ompF or ompN or ompC

50. Butanesulfonate transport via diffusion (extracellular to periplasm)
   Butanesulfonate [extracellular space] <-> Butanesulfonate [periplasm]
   Genes: phoE or ompF or ompN or ompC

51. Butyrate transport via diffusion (extracellular to periplasm)
   Butyrate (n-C4:0) [extracellular space] <-> Butyrate (n-C4:0) [periplasm]
   Genes: phoE or ompF or ompN or ompC

52. L-carnitine transport via diffusion (extracellular to periplasm)
   L-Carnitine [extracellular space] <-> L-Carnitine [periplasm]
   Genes: phoE or ompF or ompN or ompC

53. Calcium (Ca+2) transport via diffusion (extracellular to periplasm), EC 3.6.3.8
   Calcium [extracellular space] <-> Calcium [periplasm]
   Genes: phoE or ompF or ompN or ompC

54. Cytosine transport via diffusion (extracellular to periplasm)
   Cytosine [extracellular space] <-> Cytosine [periplasm]
   Genes: phoE or ompF or ompN or ompC

55. Chloride (Cl-1) transport via diffusion (extracellular to periplasm)
   Chloride [extracellular space] <-> Chloride [periplasm]
   Genes: phoE or ompF or ompN or ompC

56. CMP transport via diffusion (extracellular to periplasm)
   CMP [extracellular space] <-> CMP [periplasm]
   Genes: phoE or ompF or ompN or ompC

57. Cadmium (Cd+2) transport via diffusion (extracellular to periplasm)
   Cadmium [extracellular space] <-> Cadmium [periplasm]
   Genes: phoE or ompF or ompN or ompC

58. CO2 transport via diffusion (extracellular to periplasm)
   CO2 [extracellular space] <-> CO2 [periplasm]
   Genes: phoE or ompF or ompN or ompC

59. Cobalt (Co+2) transport via diffusion (extracellular to periplasm)
   Co2+ [extracellular space] <-> Co2+ [periplasm]
   Genes: phoE or ompF or ompN or ompC

60. DAMP transport via diffusion (extracellular to periplasm)
   DAMP [extracellular space] <-> DAMP [periplasm]
   Genes: phoE or ompF or ompN or ompC

61. 1,5-Diaminopentane transport via diffusion (extracellular to periplasm)
   1,5-Diaminopentane [extracellular space] <-> 1,5-Diaminopentane [periplasm]
   Genes: phoE or ompF or ompN or ompC

62. Copper (Cu+2) transport via diffusion (extracellular to periplasm)
   Copper [extracellular space] <-> Copper [periplasm]
   Genes: ompC or phoE or ompF or ompN

63. Dimethyl sulfoxide transport via diffusion (extracellular to periplasm)
   Dimethyl sulfoxide [extracellular space] <-> Dimethyl sulfoxide [periplasm]
   Genes: phoE or ompF or ompN or ompC

64. Dimethyl sulfide transport via diffusion (extracellular to periplasm)
   Dimethyl sulfide [extracellular space] <-> Dimethyl sulfide [periplasm]
   Genes: phoE or ompF or ompN or ompC

65. Decanoate transport via diffusion (extracellular to periplasm)
   Decanoate (n-C10:0) [extracellular space] <-> Decanoate (n-C10:0) [periplasm]
   Genes: phoE or ompF or ompN or ompC

66. DCMP transport via diffusion (extracellular to periplasm)
   DCMP [extracellular space] <-> DCMP [periplasm]
   Genes: phoE or ompF or ompN or ompC

67. Copper (Cu+1) transport via diffusion (extracellular to periplasm)
   Cu+ [extracellular space] <-> Cu+ [periplasm]
   Genes: phoE or ompF or ompN or ompC

68. 2-dehydro-3-deoxy-D-gluconate transport via diffusion (extracellular to periplasm)
   2-Dehydro-3-deoxy-D-gluconate [extracellular space] <-> 2-Dehydro-3-deoxy-D-gluconate [periplasm]
   Genes: phoE or ompF or ompN or ompC

69. Dopamine transport via diffusion (extracellular to periplasm)
   Dopamine [extracellular space] <-> Dopamine [periplasm]
   Genes: phoE or ompF or ompN or ompC

70. DGMP transport via diffusion (extracellular to periplasm)
   DGMP [extracellular space] <-> DGMP [periplasm]
   Genes: phoE or ompF or ompN or ompC

71. Deoxyguanosine transport via diffusion (extracellular to periplasm)
   Deoxyguanosine [extracellular space] <-> Deoxyguanosine [periplasm]
   Genes: phoE or ompF or ompN or ompC

72. Dihydroxyacetone transport via diffusion (extracellular to periplasm)
   Dihydroxyacetone [extracellular space] <-> Dihydroxyacetone [periplasm]
   Genes: phoE or ompF or ompN or ompC

73. D-serine transport via diffusion (extracellular to periplasm)
   D-Serine [extracellular space] <-> D-Serine [periplasm]
   Genes: phoE or ompF or ompN or ompC

74. Cyanide transport via diffusion (extracellular to periplasm)
   Hydrogen cyanide [extracellular space] <-> Hydrogen cyanide [periplasm]
   Genes: phoE or ompF or ompN or ompC

75. DTMP transport via diffusion (extracellular to periplasm)
   DTMP [extracellular space] <-> DTMP [periplasm]
   Genes: phoE or ompF or ompN or ompC

76. Cyanate transport via diffusion (extracellular to periplasm)
   Cyanate [extracellular space] <-> Cyanate [periplasm]
   Genes: phoE or ompF or ompN or ompC

77. DUMP transport via diffusion (extracellular to periplasm)
   DUMP [extracellular space] <-> DUMP [periplasm]
   Genes: phoE or ompF or ompN or ompC

78. D-cysteine transport via diffusion (extracellular to periplasm)
   D-Cysteine [extracellular space] <-> D-Cysteine [periplasm]
   Genes: phoE or ompF or ompN or ompC

79. D-lactate transport via diffusion (extracellular to periplasm)
   D-Lactate [extracellular space] <-> D-Lactate [periplasm]
   Genes: phoE or ompF or ompN or ompC

80. DIMP transport via diffusion (extracellular to periplasm)
   DIMP C10H12N4O7P [extracellular space] <-> DIMP C10H12N4O7P [periplasm]
   Genes: phoE or ompF or ompN or ompC

81. Deoxyinosine transport via diffusion (extracellular to periplasm)
   Deoxyinosine [extracellular space] <-> Deoxyinosine [periplasm]
   Genes: phoE or ompF or ompN or ompC

82. L-cysteine transport via diffusion (extracellular to periplasm)
   L-Cysteine [extracellular space] <-> L-Cysteine [periplasm]
   Genes: phoE or ompF or ompN or ompC

83. L cystine transport via diffusion extracellular to periplasm
   L Cystine [extracellular space] <-> L Cystine [periplasm]
   Genes: phoE or ompF or ompN or ompC

84. Ethanolamine transport via diffusion (extracellular)
   Ethanolamine [extracellular space] <-> Ethanolamine [periplasm]
   Genes: phoE or ompF or ompN or ompC

85. Ethanesulfonate transport via diffusion (extracellular to periplasm)
   Ethanesulfonate [extracellular space] <-> Ethanesulfonate [periplasm]
   Genes: phoE or ompF or ompN or ompC

86. Ethanol transport via diffusion (extracellular to periplasm)
   Ethanol [extracellular space] <-> Ethanol [periplasm]
   Genes: phoE or ompF or ompN or ompC

87. Cytidine transport via diffusion (extracellular to periplasm)
   Cytidine [extracellular space] <-> Cytidine [periplasm]
   Genes: phoE or ompF or ompN or ompC

88. D-Alanine transport via diffusion (extracellular to periplasm)
   D-Alanine [extracellular space] <-> D-Alanine [periplasm]
   Genes: phoE or ompF or ompN or ompC

89. Fructose 6-phosphate transport via diffusion (extracellular to periplasm)
   D-Fructose 6-phosphate [extracellular space] <-> D-Fructose 6-phosphate [periplasm]
   Genes: phoE or ompF or ompN or ompC

90. Formaldehyde transport via diffusion (extracellular to periplasm)
   Formaldehyde [extracellular space] <-> Formaldehyde [periplasm]
   Genes: phoE or ompF or ompN or ompC

91. Iron (II) transport via diffusion (extracellular to periplasm)
   Fe2+ [extracellular space] <-> Fe2+ [periplasm]
   Genes: phoE or ompF or ompN or ompC

92. Iron (III) transport via diffusion (extracellular to periplasm)
   Iron (Fe3+) [extracellular space] <-> Iron (Fe3+) [periplasm]
   Genes: phoE or ompF or ompN or ompC

93. D-glucose 1-phosphate transport via diffusion
   D-Glucose 1-phosphate [extracellular space] <-> D-Glucose 1-phosphate [periplasm]
   Genes: phoE or ompF or ompN or ompC

94. Glycero-3-phosphocholine transport via diffusion (extracellular to periplasm)
   Sn-Glycero-3-phosphocholine [extracellular space] <-> Sn-Glycero-3-phosphocholine [periplasm]
   Genes: phoE or ompF or ompN or ompC

95. Glycero-3-phosphoethanolamine transport via diffusion (extracellular to periplasm)
   Sn-Glycero-3-phosphoethanolamine [extracellular space] <-> Sn-Glycero-3-phosphoethanolamine [periplasm]
   Genes: phoE or ompF or ompN or ompC

96. Formate transport via diffusion (extracellular to periplasm)
   Formate [extracellular space] <-> Formate [periplasm]
   Genes: phoE or ompF or ompN or ompC

97. Glycerophoglycerol transport via diffusion (extracellular to periplasm)
   Glycerophosphoglycerol [extracellular space] <-> Glycerophosphoglycerol [periplasm]
   Genes: phoE or ompF or ompN or ompC

98. Glycero-3-phospho-1-inositol transport via diffusion (extracellular to periplasm)
   Sn-Glycero-3-phospho-1-inositol [extracellular space] <-> Sn-Glycero-3-phospho-1-inositol [periplasm]
   Genes: phoE or ompF or ompN or ompC

99. Glycerophosphserine transport via diffusion (extracellular to periplasm)
   Glycerophosphoserine [extracellular space] <-> Glycerophosphoserine [periplasm]
   Genes: phoE or ompF or ompN or ompC

100. Fructoselysine transporter via diffusion (extracellular)
   Fructoselysine [extracellular space] <-> Fructoselysine [periplasm]
   Genes: phoE or ompF or ompN or ompC

101. D-fructuronate transport via diffusion (extracellular)
   D-Fructuronate [extracellular space] <-> D-Fructuronate [periplasm]
   Genes: phoE or ompF or ompN or ompC

102. D-fructose transport via diffusion (extracellular to periplasm)
   D-Fructose [extracellular space] <-> D-Fructose [periplasm]
   Genes: phoE or ompF or ompN or ompC

103. L-fucose transport via diffusion (extracellular to periplasm)
   L-Fucose [extracellular space] <-> L-Fucose [periplasm]
   Genes: phoE or ompF or ompN or ompC

104. Glucose 6-phosphate transport via diffusion (extracellular to periplasm)
   D-Glucose 6-phosphate [extracellular space] <-> D-Glucose 6-phosphate [periplasm]
   Genes: phoE or ompF or ompN or ompC

105. D-galactose 1-phosphate transport via diffusion (extracellular to periplasm)
   Alpha-D-Galactose 1-phosphate [extracellular space] <-> Alpha-D-Galactose 1-phosphate [periplasm]
   Genes: phoE or ompF or ompN or ompC

106. Fumarate transport via diffusion (extracellular to periplasm)
   Fumarate [extracellular space] <-> Fumarate [periplasm]
   Genes: phoE or ompF or ompN or ompC

107. Beta D-galactose transport via diffusion (extracellular to periplasm)
   Beta D-Galactose [extracellular space] <-> Beta D-Galactose [periplasm]
   Genes: phoE or ompF or ompN or ompC

108. L-galactonate transport via diffusion (extracellular to periplasm)
   L-Galactonate [extracellular space] <-> L-Galactonate [periplasm]
   Genes: ompC or ompN or ompF or phoE

109. D-galactonate transport via diffusion (extracellular to periplasm)
   D-Galactonate [extracellular space] <-> D-Galactonate [periplasm]
   Genes: phoE or ompF or ompN or ompC

110. D-galactarte transport via diffusion (extracellular to periplasm)
   D-Galactarate [extracellular space] <-> D-Galactarate [periplasm]
   Genes: phoE or ompF or ompN or ompC

111. D-glucosamine transport via diffusion (extracellular to periplasm)
   D-Glucosamine [extracellular space] <-> D-Glucosamine [periplasm]
   Genes: phoE or ompF or ompN or ompC

112. Gamma-butyrobetaine transport via diffusion (extracellular to periplasm)
   Gamma-butyrobetaine [extracellular space] <-> Gamma-butyrobetaine [periplasm]
   Genes: phoE or ompF or ompN or ompC

113. Galactitol transport via diffusion (extracellular to periplasm)
   Galactitol [extracellular space] <-> Galactitol [periplasm]
   Genes: phoE or ompF or ompN or ompC

114. D-galacturonate transport via diffusion (extracellular to periplasm)
   D-Galacturonate [extracellular space] <-> D-Galacturonate [periplasm]
   Genes: phoE or ompF or ompN or ompC

115. GDP transport via diffusion (extracellular to periplasm)
   GDP [extracellular space] <-> GDP [periplasm]
   Genes: phoE or ompN or ompC or ompF

116. D-galactose transport via diffusion (extracellular to periplasm)
   D-Galactose [extracellular space] <-> D-Galactose [periplasm]
   Genes: phoE or ompF or ompN or ompC

117. D-glucosamine 6-phosphate transport via diffusion (extracellular to periplasm)
   D-Glucosamine 6-phosphate [extracellular space] <-> D-Glucosamine 6-phosphate [periplasm]
   Genes: phoE or ompF or ompN or ompC

118. Glyceraldehyde transport via diffusion (extracellular to periplasm)
   D-Glyceraldehyde [extracellular space] <-> D-Glyceraldehyde [periplasm]
   Genes: phoE or ompF or ompN or ompC

119. D-gluconate transport via diffusion (extracellular to periplasm)
   D-Gluconate [extracellular space] <-> D-Gluconate [periplasm]
   Genes: phoE or ompF or ompN or ompC

120. Glycine betaine transport via diffusion (extracellular to periplasm)
   Glycine betaine [extracellular space] <-> Glycine betaine [periplasm]
   Genes: phoE or ompF or ompN or ompC

121. Glycerol-2-phosphate transport via diffusion (extracellular to periplasm)
   Glycerol 2-phosphate [extracellular space] <-> Glycerol 2-phosphate [periplasm]
   Genes: phoE or ompF or ompN or ompC

122. D-glucarate transport via diffusion (extracellular to periplasm)
   D-Glucarate [extracellular space] <-> D-Glucarate [periplasm]
   Genes: phoE or ompF or ompN or ompC

123. Glycerol-3-phosphate transport via diffusion (extracellular to periplasm)
   Glycerol 3-phosphate [extracellular space] <-> Glycerol 3-phosphate [periplasm]
   Genes: phoE or ompF or ompN or ompC

124. D-glucuronate 1-phosphate transport via diffusion (extracellular to periplasm)
   D-Glucuronate 1-phosphate [extracellular space] <-> D-Glucuronate 1-phosphate [periplasm]
   Genes: phoE or ompF or ompN or ompC

125. D-glycerate transport via diffusion (extracellular to periplasm)
   (R)-Glycerate [extracellular space] <-> (R)-Glycerate [periplasm]
   Genes: phoE or ompF or ompN or ompC

126. D-glucuronat transport via diffusion (extracellular to periplasm)
   D-Glucuronate [extracellular space] <-> D-Glucuronate [periplasm]
   Genes: phoE or ompF or ompN or ompC

127. Glucose transport via diffusion (extracellular to periplasm)
   D-Glucose [extracellular space] <-> D-Glucose [periplasm]
   Genes: phoE or ompF or ompN or ompC

128. Glycolate transport via diffusion (extracellular to periplasm)
   Glycolate [extracellular space] <-> Glycolate [periplasm]
   Genes: phoE or ompF or ompN or ompC

129. L-glutamine transport via diffusion (extracellular to periplasm)
   L-Glutamine [extracellular space] <-> L-Glutamine [periplasm]
   Genes: ompF or ompN or ompC or phoE

130. Glycerol transport via diffusion (extracellular to periplasm)
   Glycerol [extracellular space] <-> Glycerol [periplasm]
   Genes: phoE or ompF or ompN or ompC

131. Glycine transport via diffusion (extracellular to periplasm)
   Glycine [extracellular space] <-> Glycine [periplasm]
   Genes: phoE or ompF or ompN or ompC

132. L-glutamate transport via diffusion (extracellular to periplasm)
   L-Glutamate [extracellular space] <-> L-Glutamate [periplasm]
   Genes: phoE or ompF or ompN or ompC